MNXR148998: 3alpha-hydroxy-5beta-pregnane-20-one:NAD+ oxidoreductase (B-specific)

Reaction: NADH (MNXM10) + H(+) (MNXM1) + 5beta-pregnan-3,20-dione (MNXM729569) = 3alpha-hydroxy-5beta-pregnan-20-one (MNXM1369259) + NAD(+) (MNXM8)
Mass and charge balanced.
Compounds:
- NADH (MNXM10; chebi:57945), C21H27N7O14P2, charge -2, SMILES NC(=O)C1=CN([C@@H]2O[C@H](COP(=O)([O-])OP(=O)([O-])OC[C@H]3O[C@@H](N4C=NC5=C4N=CN=C5N)[C@H](O)[C@@H]3O)[C@@H](O)[C@H]2O)C=CC1
- H(+) (MNXM1; mnx:PROTON), H, charge 1, SMILES [H+]
- 5beta-pregnan-3,20-dione (MNXM729569; chebi:30154), C21H32O2, charge 0, SMILES CC(=O)[C@H]1CC[C@H]2[C@@H]3CC[C@@H]4CC(=O)CC[C@]4(C)[C@H]3CC[C@]12C
- 3alpha-hydroxy-5beta-pregnan-20-one (MNXM1369259; chebi:1712), C21H34O2, charge 0, SMILES CC(=O)[C@H]1CC[C@H]2[C@@H]3CC[C@@H]4C[C@H](O)CC[C@]4(C)[C@H]3CC[C@]12C
- NAD(+) (MNXM8; chebi:57540), C21H26N7O14P2, charge -1, SMILES NC(=O)C1=CC=C[N+]([C@@H]2O[C@H](COP(=O)([O-])OP(=O)([O-])OC[C@H]3O[C@@H](N4C=NC5=C4N=CN=C5N)[C@H](O)[C@@H]3O)[C@@H](O)[C@H]2O)=C1
EC numbers: 1.1.1.213 (3alpha-hydroxysteroid dehydrogenase (Re-specific)); 1.1.1.50 (3alpha-hydroxysteroid 3-dehydrogenase (Si-specific)); 1.1.1.51 (3(or 17)beta-hydroxysteroid dehydrogenase)

The same reaction in each source database:
- KEGG R04845 (3alpha-hydroxy-5beta-pregnane-20-one:NAD+ oxidoreductase (B-specific)): Pregnanolone + NAD+ <=> 5beta-Pregnane-3,20-dione + NADH + H+
- SABIO-RK 4490: NAD+ + 3alpha-Hydroxy-5beta-pregnane-20-one = NADH + H+ + 5beta-Pregnane-3,20-dione
- ModelSEED rxn03314 (3alpha-Hydroxy-5beta-pregnane-20-one:NAD+ oxidoreductase (B-specific); (B-specific); 3alpha-Hydroxy-5beta-pregnane-20-one:NAD+ oxidoreductase; R04845): NAD + 3alpha-Hydroxy-5beta-pregnane-20-one = NADH + H+ + 5beta-Pregnane-3,20-dione
